SynGO synapse annotation of Syncrip
Organism: Rattus norvegicus
Type: Gene Ontology causal activity model
Rationale: Figure 4a,b: pulldowns of GluR1 (GRIA1) and GluR4 (GRIA4) in rat cerebellum tissue retrieved SYNCRIP. Figure 4c: confocal imaging of immunofluorescence labeling for SYNCRIP, surface-GluR1 (GRIA1) and PSD-95 (DLG4) in cultured hippocampal neurons showed localization of SYNCRIP to the postsynaptic density.. Experimental description: M&M: "Hippocampal sandwich cultures with glial feeders were used. Briefly, hippocampi were dissected from E18 rat embryos and dissociated using trypsin (0.25%) and trituration." antibody: "the anti-Syncrip antibody and construct30 were given to us by Dr. Kerstin Duning (University Hospital Münster, Münster, Germany)"

Annotated activities:
1. activity of Syncrip [cell-based assay, confocal microscopy, direct assay, immunodetection assay: PMID 20131911]
   occurs in: postsynaptic density (part of glutamatergic synapse (part of hippocampal formation)) [PMID 20131911]

Gene products: Syncrip